Organism: Escherichia coli O127:H6 (strain E2348/69 / EPEC)

Sub-pathway: 5-amino-1-(5-phospho-D-ribosyl)imidazole from N(2)-formyl-N(1)-(5-phospho-D-ribosyl)glycinamide
Step 2 of 2: Phosphoribosylformylglycinamidine cyclo-ligase, gene purM (E2348C_2724), UniProt B7UGN7, EC 6.3.3.1
  2-formamido-N(1)-(5-O-phospho-beta-D-ribosyl)acetamidine + ATP = 5-amino-1-(5-phospho-beta-D-ribosyl)imidazole + ADP + phosphate + H(+) [RHEA:23032]
  Location: Cytoplasm
  Evidence for the pathway: by sequence model

Sub-pathway: 5-amino-1-(5-phospho-D-ribosyl)imidazole-4-carboxamide from 5-amino-1-(5-phospho-D-ribosyl)imidazole-4-carboxylate
Step 1 of 2: Phosphoribosylaminoimidazole-succinocarboxamide synthase, gene purC (E2348C_2713), UniProt B7UGM6, EC 6.3.2.6
  5-amino-1-(5-phospho-D-ribosyl)imidazole-4-carboxylate + L-aspartate + ATP = (2S)-2-[5-amino-1-(5-phospho-beta-D-ribosyl)imidazole-4-carboxamido]succinate + ADP + phosphate + 2 H(+) [RHEA:22628]
  Evidence for the pathway: by sequence model

Sub-pathway: 5-formamido-1-(5-phospho-D-ribosyl)imidazole-4-carboxamide from 5-amino-1-(5-phospho-D-ribosyl)imidazole-4-carboxamide (10-formyl THF route)
Step 1 of 1: Bifunctional purine biosynthesis protein PurH, gene purH (E2348C_4313), UniProt B7UPG1, EC 2.1.2.3, 3.5.4.10
  (6R)-10-formyltetrahydrofolate + 5-amino-1-(5-phospho-beta-D-ribosyl)imidazole-4-carboxamide = 5-formamido-1-(5-phospho-D-ribosyl)imidazole-4-carboxamide + (6S)-5,6,7,8-tetrahydrofolate [RHEA:22192]
  IMP + H2O = 5-formamido-1-(5-phospho-D-ribosyl)imidazole-4-carboxamide [RHEA:18445]
  Evidence for the pathway: by sequence model

Sub-pathway: IMP from 5-formamido-1-(5-phospho-D-ribosyl)imidazole-4-carboxamide
Step 1 of 1: Bifunctional purine biosynthesis protein PurH, gene purH (E2348C_4313), UniProt B7UPG1, EC 2.1.2.3, 3.5.4.10
  (6R)-10-formyltetrahydrofolate + 5-amino-1-(5-phospho-beta-D-ribosyl)imidazole-4-carboxamide = 5-formamido-1-(5-phospho-D-ribosyl)imidazole-4-carboxamide + (6S)-5,6,7,8-tetrahydrofolate [RHEA:22192]
  IMP + H2O = 5-formamido-1-(5-phospho-D-ribosyl)imidazole-4-carboxamide [RHEA:18445]
  Evidence for the pathway: by sequence model

Pathway: IMP biosynthesis via de novo pathway (purine metabolism) in Escherichia coli O127:H6 (strain E2348/69 / EPEC).
